PF4: innate immunity interactions
Curated in InnateDB. Organism: Homo sapiens.

Complex of 103 interactors (physical association). anti bait coimmunoprecipitation, peripheral blood, PMID 22278372
IL8 interacts with PF4 (physical association). surface plasmon resonance, PMID 12586630; nuclear magnetic resonance, PMID 12586630
PF4 interacts with DARC (physical association). competition binding, lymphocyte, chronic myeloid leukemia cell, PMID 8132497
PF4 interacts with VCAN (physical association). solid phase assay, PMID 11083865